Relations of Homo sapiens N-acetyl-5-methoxykynuramine in Recon X, through Pathway Commons
The pairs below are inferred automatically from reactions and complexes. Any citations are for those, not for the pair itself.

N-acetyl-5-methoxykynuramine is produced from N-gamma-Acetyl-N-2-Formyl-5-Methoxykynurenamine [PMID 12044950]; hydrogen peroxide [PMID 12044950].
N-acetyl-5-methoxykynuramine is used to produce N-gamma-Acetyl-N-2-Formyl-5-Methoxykynurenamine [PMID 12044950]; hydrogen peroxide [PMID 12044950].
N-acetyl-5-methoxykynuramine reacts with carbon dioxide [PMID 12044950]; formate [PMID 12044950].